Paper: PMC12660455
Pathway figure: EDA photochemistry using continuous flow
